A glycan

[Properties]
Mass: 2223 (Asn)
Composition: (Gal)3 (GlcNAc)4 (LFuc)1 (Man)3 (Neu5Ac)1 (Asn)1

The glycan described above: (Gal)3 (GlcNAc)4 (LFuc)1 (Man)3 (Neu5Ac)1 (Asn)1
KEGG glycan G10712
